MNXR158655: Medium-Chain Acyl Coenzyme A Dehydrogenase

Reaction: (11Z)-eicosenoyl-CoA + FAD = FADH2 + (2E,11Z)-eicosadienoyl-CoA + 2 H(+)
Mass and charge balanced.

The same reaction in each source database:
- BiGG HMR_3222 (Medium-Chain Acyl Coenzyme A Dehydrogenase): Flavin adenine dinucleotide reduced + Trans,cis-2,11-eicosadienoyl-CoA = Flavin adenine dinucleotide oxidized + 11-cis-eicosenoyl-CoA
- VMH HMR_3222: Flavin adenine dinucleotide oxidized + 11-cis-eicosenoyl-CoA => Flavin adenine dinucleotide reduced + trans,cis-2,11-eicosadienoyl-CoA
